Iopromide (JAN/USP/INN)
KEGG drug D01893
Also called: Proscope (TN); Ultravist (TN)

Properties
Formula: C18H24I3N3O8
Exact mass: 790.8698
Mol weight: 791.11

Efficacy
Diagnostic aid (radiopaque medium)

Classification
Anatomical Therapeutic Chemical (ATC) classification > V VARIOUS > V08 CONTRAST MEDIA > V08A X-RAY CONTRAST MEDIA, IODINATED > V08AB Watersoluble, nephrotropic, low osmolar X-ray contrast media > V08AB05 Iopromide
Therapeutic category of drugs in Japan > 7  Agents not mainly for therapeutic purpose > 72  Intracorporeal diagnostic agents > 721  X-ray contrast media > 7219  Others

Comment
Therapeutic category: 7219
ATC code: V08AB05
Product: D01893<JP/US>

Cross-references
CAS: 73334-07-3
PubChem: 7848955
ChEBI: 63578
LigandBox: D01893
J-GLOBAL: J11.916D
